Scott2024 - Genome-scale metabolic model of Clostridium luticellarii (BioModels MODEL2411260001): Exchange and demand reactions
Organism: Clostridium luticellarii
102 reactions.

Boundary reactions, extracellular space, leaves the system: Hydrogen; L-Histidine; L-Isoleucine; D-Lactate; Two linked disacharide tetrapeptide and tripeptide murein units (uncrosslinked, middle of chain); Two linked disacharide tetrapeptide murein units (uncrosslinked, middle of chain); Two disacharide linked murein units, tetrapeptide corsslinked tetrapeptide (A2pm->D-ala) (middle of chain); Three disacharide linked murein units (tetrapeptide crosslinked tetrapeptide (A2pm->D-ala) & tetrapeptide corsslinked tetrapeptide (A2pm->D-ala)) (middle of chain); D-Alanyl-D-alanine; Two linked disacharide pentapeptide and tripeptide murein units (uncrosslinked, middle of chain); Two linked disacharide pentapeptide and tetrapeptide murein units (uncrosslinked, middle of chain); Two linked disacharide pentapeptide murein units (uncrosslinked, middle of chain); Three linked disacharide pentapeptide murein units (uncrosslinked, middle of chain); L-Lactate; L-Leucine; L-Lysine; Allantoin; Maltose; Two disacharide linked murein units, pentapeptide corsslinked tripeptide (A2pm->A2pm) (middle of chain); Two disacharide linked murein units, pentapeptide crosslinked tetrapeptide (A2pm->D-ala) (middle of chain); Maltohexaose; Three disacharide linked murein units (pentapeptide crosslinked tetrapeptide (A2pm->D-ala) tetrapeptide corsslinked tetrapeptide (A2pm->D-ala)) (middle of chain); L-Arabinose; Maltotriose; D-Mannose; Alpha-L-Arabinan (3 subunits); L-Methionine; Nitrite; Nitrate; L-Proline; Xanthine; D-Xylose; Putrescine; L-Arginine; Pyridoxine; Pyruvate; D-Ribose; D-Alanine; L-Asparagine; L-Aspartate; L-Rhamnose; D-Serine; R R 2 3 Butanediol; L-Serine; Butanol; Spermidine; Taurine; Butyrate (n-C4:0); L-Tryptophan; Undecaprenyl-diphospho-N-acetylmuramoyl-(N-acetylglucosamine)-L-ala-D-glu-meso-2,6-diaminopimeloyl-D-ala-D-ala; Undecaprenyl diphosphate; Undecaprenyl phosphate; Uracil; L-Valine; L-Citrulline; Carbon monoxide; CO2; Cytosine; L-Cysteine; Ethanol; Formate; D-Fructose; D-Galactose; D-Galactonate; D-Galacturonate; D-Glucose; D-Gluconate; D-Glucuronate; L-Glutamine; L-Glutamate; Glycine; Glycine betaine; Glycerol; Propionate (n-C3:0); Isobutyrate; Pentanoate; Hexanoate (n-C6:0).

Boundary reactions, extracellular space, both ways: H2O; Potassium; Magnesium; Manganese; Sodium; Ammonium; Nickel; Phosphate; Molybdate; Zinc; Acetate; Riboflavin; Biotin; Sulfate; Thiamin; Calcium; Chloride; Co2+; Copper; Fe2+; Folate; H+; Methanol.

Boundary reactions, cytosol, leaves the system: (2R,4S)-2-methyl-2,3,3,4-tetrahydroxytetrahydrofuran; Succinate.